Source: MetaCyc pathway diagram

Processes:
1. ATP + asp + ammonium => AMP + H+ + asn + diphosphate
   catalysed by: AsnB; AsnA (needs or is activated by Mg2+) (inhibited by ammonia, AMP, asn)
2. H2O + asn => asp + ammonium
   catalysed by: L-asparaginase (inhibited by D-asparagine, asp); asparaginase (needs or is activated by Na+, Rb+, K+) (inhibited by bromide, Hg2+, ammonia, asp); AnsB (inhibited by asp [outer membrane-bounded periplasmic space]); AnsA (needs or is activated by asn) (inhibited by 5-diazo-4-oxo-norvaline); L-asparaginase; L-asparaginase (needs or is activated by hydrogen cyanide, phosphate, his, glutathione, EDTA, cys, iodide) (inhibited by Zn2+, iodoacetamide, Ni2+, Cu2+, D-asparagine, Hg2+, Fe2+, p-chloromercuribenzoate); 60 kDa lysophospholipase; b0828 (IaaAα, IaaAβ); isoaspartyl peptidase/L-asparaginase (isoaspartyl peptidase/L-asparaginase beta chain, isoaspartyl peptidase/L-asparaginase alpha chain)
3. ammonium + fumarate <=> asp
   catalysed by: AspA (needs or is activated by 2-methylaspartate, Mg2+, asp, D-aspartate) (inhibited by O-phospho-D-serine, EDTA, (R)-malate, S-2,3-dicarboxyaziridine, 5,5'-dithio-bis-2-nitrobenzoate, diethylpyrocarbonate, p-hydroxymercuribenzoate, diphosphate, 2-amino-3-phosphonopropanoate, propan-1-ol, citrate)
4. 2-oxoglutarate + asp <=> glu + oxaloacetate
   catalysed by: aspartate aminotransferase (needs or is activated by PLP) (inhibited by glutarate, succinate, adipate, maleate); aspartate transaminase [multifunctional]; SerC; aspartate transaminase [mitochondrion]; AspC (needs or is activated by PLP) (inhibited by 2-methylaspartate, (S)-4-amino-4,5-dihydro-2-thiophenecarboxylate, maleate); aspartate aminotransferase (needs or is activated by PLP) (inhibited by sodium tetrahydridoborate); aspartate aminotransferase; AspC; aspartate aminotransferase 1; aspartate transaminase

The pathway described above is: superpathway of L-aspartate and L-asparagine biosynthesis

Identifier: ASPASN-PWY
